SynGO synapse annotation of Rbmx
GO-CAM causal activity model. Organism: Rattus norvegicus.
Rationale: Results: -Literal: "We found that there was a significant decrease in the number of dendritic spines in neurons lacking hnRNPG" (hnRNPG=RBMX). Experimental description: Methods section: Cell cultures, neuronal stimulation. -Literal: "rats were euthanised using CO2 in compliance with..."

Annotated activities:
1. activity of Rbmx [RNAi, cell-based assay, wide-field fluorescence microscopy: PMID 22238095]
   part of: regulation of postsynapse organization (occurs in glutamatergic synapse (part of hippocampal formation)) [PMID 22238095]

Gene products: Rbmx